Pathway: 7-cyano-7-deazaguanine biosynthesis
Organism: Salmonella dublin (strain CT_02021853)

Class: Purine metabolism

Member: 7-cyano-7-deazaguanine synthase, gene queC (SeD_A0497), UniProt B5FKW0, EC 6.3.4.20
  7-carboxy-7-carbaguanine + NH4(+) + 2 ATP => 7-cyano-7-carbaguanine + 2 AMP + 2 diphosphate + 2 H(+) [RHEA:27982]
  7-carboxy-7-carbaguanine + ATP + H(+) => 7-carboxyadenylyl-7-carbaguanine + diphosphate [RHEA:85175]
  7-carboxyadenylyl-7-carbaguanine + NH4(+) => 7-amido-7-carbaguanine + AMP + 2 H(+) [RHEA:85179]
  7-amido-7-carbaguanine + ATP => 7-iminomethyladenylyl-7-carbaguanine + diphosphate [RHEA:85183]
  7-iminomethyladenylyl-7-carbaguanine => 7-cyano-7-carbaguanine + AMP + H(+) [RHEA:85187]
  Cofactors: Zn(2+)
  Function: Catalyzes the ATP-dependent conversion of 7-carboxy-7-deazaguanine (CDG) to 7-cyano-7-deazaguanine (preQ(0)).
  Evidence for the pathway: by sequence model
